Pathway figure: Phosphorus‐limitation induced, functionally conserved DUF506 protein is a repressor of root hair elongation in plants
Paper: A phosphorus‐limitation induced, functionally conserved DUF506 protein is a repressor of root hair elongation in plants. Sheng Ying, et al. New Phytol. 2022 Feb;233(3):1153-1171. PMC9300206, F11

Caption: Working model for molecular function of RXR1/RabD2c in plants. RXR1/RabD2c is a novel module that represses root hair (RH) elongation independently of the stimulating effect of the phytohormone auxin and its downstream signaling pathway (Bhosale et al., ). When environmental phosphorus (P) nutrient is limiting, PHR1/PHL1‐dependent RXR1 expression and protein strongly increase. RXR1 interacts with GTP‐bound RabD2c through its conserved DUF506 domain (indicated in dark gray), whereas RXR1‐specific sequences (in light gray) are required to inhibit RH elongation growth. Biochemical and co‐localization evidence further suggest RXR1 might interact with UGE4, through RXR1‐specific sequences. RXR1 interaction with other proteins may modulate additional P‐limitation responses. Solid line, experimentally supported; broken line, hypothetical. Blunt‐ended line, inhibition; arrow, activation.
